MNXR181156: alcohol dehydrogenase [NAD(P)+]

Reaction: (2E)-geranial (MNXM1368412) + H(+) (MNXM1) + NADPH (MNXM738702) = (1R,2S,4S)-neoisodihydrocarveol (MNXM4904) + NADP(+) (MNXM5)
Mass and charge balanced.
EC numbers: 1.1.1.71 (alcohol dehydrogenase [NAD(P)(+)])

The same reaction in each source database:
- ModelSEED rxn35820 (alcohol dehydrogenase [NAD(P)+]; ALCOHOL-DEHYDROGENASE-NADP+-RXN.c.metaexp.CPD-10033_GERANIAL_NADP_NADPH; alcohol dehydrogenase [NAD(P)]; alcohol:NAD(P)+ oxidoreductase; aldehyde reductase (NADPH/NADH); retinal reductase): NADP + (1R,2S,4S)- Neoiso-dihydrocarveol = NADPH + H+ + Geranial
